tertiapin
organism not stated, Comparative Toxicogenomics Database, MeSH C029738

Tertiapin results in decreased activity of protein:
- KCNJ1 (PMID 22275899)
